MNXR183633: reaction in the MetaNetX namespace

Reaction: (2E)-pentenoyl-CoA (MNXM1104255) = 3-pentenoyl-CoA (MNXM818745)
Mass and charge balanced.
Compounds:
- (2E)-pentenoyl-CoA (MNXM1104255; chebi:86160), C26H38N7O17P3S, charge -4, SMILES CC/C=C/C(=O)SCCNC(=O)CCNC(=O)[C@H](O)C(C)(C)COP(=O)([O-])OP(=O)([O-])OC[C@H]1O[C@@H](N2C=NC3=C2N=CN=C3N)[C@H](O)[C@@H]1OP(=O)([O-])[O-]
- 3-pentenoyl-CoA (MNXM818745; metacycM:CPD-20684), C26H38N7O17P3S, charge -4, SMILES C/C=C/CC(=O)SCCNC(=O)CCNC(=O)[C@H](O)C(C)(C)COP(=O)([O-])OP(=O)([O-])OC[C@H]1O[C@@H](N2C=NC3=C2N=CN=C3N)[C@H](O)[C@@H]1OP(=O)([O-])[O-]

The same reaction in each source database:
- MetaCyc RXN-19189: 3-pentenoyl-CoA <=> (2E)-pent-2-enoyl-CoA
- ModelSEED rxn40723: 3-pentenoyl-CoA = Pent-2-enoyl-CoA
